Glutamate metabolism in Homo sapiens
Subsystem of Bordbar2011_TissueSpecific-Hepatocyte_MetabolicNetwork (BioModels MODEL1111070001), a genome-scale metabolic model of Homo sapiens. It holds 5 reactions and 8 genes.

reaction | equation | compartment | EC | gene rule | PMID
GLNS: glutamine synthetase | ATP + L-Glutamate + Ammonium -> ADP + L-Glutamine + H+ + Phosphate | cytoplasm | 6.3.1.2 | NM_002065.4 or NM_001033056.1 or NM_001033044.1 | -
GLUNm: glutaminase, mitochondrial | L-Glutamine + H2O -> L-Glutamate + Ammonium | mitochondrion | 1.4.1.13, 1.4.7.1, 3.5.1.2 | NM_013267.2 or NM_014905.2 | -
GLUDxm: glutamate dehydrogenase (NAD), mitochondrial | L-Glutamate + H2O + Nicotinamide adenine dinucleotide <-> 2-Oxoglutarate + H+ + Nicotinamide adenine dinucleotide - reduced + Ammonium | mitochondrion | - | NM_005271.1 or NM_012084.3 | -
GLUDym: glutamate dehydrogenase (NADP), mitochondrial | L-Glutamate + H2O + Nicotinamide adenine dinucleotide phosphate <-> 2-Oxoglutarate + H+ + Nicotinamide adenine dinucleotide phosphate - reduced + Ammonium | mitochondrion | 1.4.1.13, 1.4.1.3, 1.4.1.4 | NM_005271.1 or NM_012084.3 | -
GTHO: glutathione oxidoreductase | Oxidized glutathione + H+ + Nicotinamide adenine dinucleotide phosphate - reduced -> 2 Reduced glutathione + Nicotinamide adenine dinucleotide phosphate | cytoplasm | - | NM_000637.2 | -